Adenosine-5'-(N-ethylcarboxamide)
organism not stated, Comparative Toxicogenomics Database, MeSH D019830

Interactions in context:
- Adenosine-5'-(N-ethylcarboxamide) binds to and results in increased activity of ADORA1 protein (PMID 12523489)
